Organism: Yersinia pseudotuberculosis serotype O:3 (strain YPIII)

Regulator: Arginine repressor, gene argR (YPK_3762), UniProt B1JMK2
  Location: Cytoplasm
  Function: Regulates arginine biosynthesis genes.

Sub-pathway: L-arginine from L-ornithine and carbamoyl phosphate
Step 2 of 3: Argininosuccinate synthase, gene argG (YPK_2505), UniProt B1JPT9, EC 6.3.4.5
  L-citrulline + L-aspartate + ATP = 2-(N(omega)-L-arginino)succinate + AMP + diphosphate + H(+) [RHEA:10932]
  Location: Cytoplasm
  Evidence for the pathway: by sequence model
Step 3 of 3: Argininosuccinate lyase, gene argH (YPK_4087), UniProt B1JQ59, EC 4.3.2.1
  2-(N(omega)-L-arginino)succinate = fumarate + L-arginine [RHEA:24020]
  Location: Cytoplasm
  Evidence for the pathway: by sequence model

Sub-pathway: N(2)-acetyl-L-ornithine from L-glutamate
Step 1 of 4: Amino-acid acetyltransferase, gene argA (YPK_1045), UniProt B1JQD9, EC 2.3.1.1
  L-glutamate + acetyl-CoA = N-acetyl-L-glutamate + CoA + H(+) [RHEA:24292]
  Location: Cytoplasm
  Evidence for the pathway: by sequence model
Step 2 of 4: Acetylglutamate kinase, gene argB (YPK_4088), UniProt B1JQ60, EC 2.7.2.8
  N-acetyl-L-glutamate + ATP = N-acetyl-L-glutamyl 5-phosphate + ADP [RHEA:14629]
  Location: Cytoplasm
  Evidence for the pathway: by sequence model

Pathway: L-arginine biosynthesis (amino-acid biosynthesis) in Yersinia pseudotuberculosis serotype O:3 (strain YPIII).
